Phosphatidylethanolamine biosynthesis in Pseudoalteromonas atlantica (strain T6c / ATCC BAA-1087)

Class: Phospholipid metabolism

Sub-pathway: phosphatidylethanolamine from CDP-diacylglycerol
Step 2 of 2: Phosphatidylserine decarboxylase proenzyme, gene psd (Patl_3483), UniProt Q15Q53, EC 4.1.1.65
  a 1,2-diacyl-sn-glycero-3-phospho-L-serine + H(+) = a 1,2-diacyl-sn-glycero-3-phosphoethanolamine + CO2 [RHEA:20828]
  Cofactors: pyruvate
  Location: Cell membrane; Peripheral membrane protein
  Function: Catalyzes the formation of phosphatidylethanolamine (PtdEtn) from phosphatidylserine (PtdSer).
  Evidence for the pathway: by sequence model
